Thiamine Deficiency-mediated Brain Mitochondrial Pathology in Alaskan Huskies with mutation in SLC19A3.1
Thiamine Deficiency-mediated Brain Mitochondrial Pathology in Alaskan Huskies with mutation in SLC19A3.1. Karen Vernau, et al. Brain Pathol. ;25(4):441-453. PMC4326624, F3

Thiamine is absorbed in the intestine and transported by high-affinity thiamine transporters encoded by the SLC19A2 and SLC19A3 genes inside the cell, where it is converted to thiamine pyrophosphate (TPP) by the cytoplasmic enzyme thiamine pyrophosphokinase (TPK1). Whithin the cytosol, TPP acts as a cofactor for transketolake (TK), enzyme of the pentose phosphate pathway providing reducing equivalents in the form of NADPH to sustain fatty acid synthesis and antioxidant defenses (such as glutathione peroxide-reductase system) and ribose-5P, essential precursor in the biosynthesis of nucleotides. TPP is also transported inside the mitochondria by a dedicated transporter, encoded by SLC25A19. Whithin the mitochondria, TPP acts as a coenzyme for both PDH, in the conversion of pyruvate into acetyl-CoA, feeding the Krebs cycle, and for α-ketoglutarate dehydrogenase (KGDH), a highly regulated enzyme that catalyzes the conversion of α-ketoglutarate to succinyl-CoA, producing NADH and providing electrons for OXPHOS and for branched –chain amino acid dehydrogenase (not shown). Defective transport of thiamine inside the cells, due to a mutation of SLC19A3.1 will eventually lead to (i) increased oxidative stress, due to both decreased synthesis of NADPH (one of the major players involved in the protection against ROS toxicity) and defective ETC-dependent increased ROS production; (ii) lower OXPHOS, due to lower PDH activity, defective entry to Krebs cycle and decreased NADH levels and (iii) lower mitochondrial mass, probably due to increased autophagy/mitophagy (activated by increased oxidative stress, not accompanied by increased mitochondrial biogenesis) in an effort to clear damaged mitochondria.

Candidate Mus musculus genes, from OCR of the figure and alias matching: Tpk1, tk, Slc25a19
